MNXR196879: reaction in the MetaNetX namespace

Reaction: NADH + flaviolin + H(+) + O2 = mompain + NAD(+) + H2O
Mass and charge balanced.
Compounds:
- NADH (MNXM10; chebi:57945), C21H27N7O14P2, charge -2, SMILES NC(=O)C1=CN([C@@H]2O[C@H](COP(=O)([O-])OP(=O)([O-])OC[C@H]3O[C@@H](N4C=NC5=C4N=CN=C5N)[C@H](O)[C@@H]3O)[C@@H](O)[C@H]2O)C=CC1
- flaviolin (MNXM1372540; chebi:58696), C10H5O5, charge -1, SMILES O=C1C=C([O-])C(=O)C2=C1C(O)=CC(O)=C2
- H(+) (MNXM1; mnx:PROTON), H, charge 1, SMILES [H+]
- O2 (MNXM735438; chebi:15379), O2, charge 0, SMILES O=O
- mompain (MNXM1368286; metacycM:CPD-16816), C10H5O6, charge -1, SMILES O=C1C=C([O-])C(=O)C2=C1C(O)=CC(O)=C2O
- NAD(+) (MNXM8; chebi:57540), C21H26N7O14P2, charge -1, SMILES NC(=O)C1=CC=C[N+]([C@@H]2O[C@H](COP(=O)([O-])OP(=O)([O-])OC[C@H]3O[C@@H](N4C=NC5=C4N=CN=C5N)[C@H](O)[C@@H]3O)[C@@H](O)[C@H]2O)=C1
- H2O (WATER; mnx:WATER), H2O, charge 0, SMILES [H]O[H]
EC numbers: 1.14.13

The same reaction in each source database:
- MetaCyc RXN-15585: flaviolin + NADH + H+ + dioxygen => mompain + NAD+ + H2O
